Relations of Homo sapiens KLHL8 in Comparative Toxicogenomics Database, through Pathway Commons
Gene-to-gene relations here were derived automatically, often by joining two papers through a shared chemical. They need not mean that one gene acts on the other.

KLHL8 has its expression controlled by PPARA [PMID 19710929].
KLHL8 is affected by (+)-catechin [PMID 24763279]; 2,3,7,8-tetrachlorodibenzodioxine [PMID 17101203]; Resveratrol [PMID 23557933]; benzo[a]pyrene [PMID 27901495]; benzo[a]pyrene diol epoxide I [PMID 20018196, 26238291]; hydrogen peroxide [PMID 18951874]; nickel atom [PMID 23195993]; pirinixic acid [PMID 19710929]; trichostatin A [PMID 24935251]; valproic acid [PMID 19101580, 25979313, 29154799].